Reaction: 3,8'-Biflaviolin (MNXM1369808) + NADP(+) (MNXM5) + 2 H2O (WATER) = 2 Flaviolin (MNXM1372541) + H(+) (MNXM1) + O2 (MNXM735438) + NADPH (MNXM738702)
Mass and charge balanced.
Compounds:
- 3,8'-Biflaviolin (MNXM1369808; seedM:cpd17997), C20H8O10, charge -2, SMILES O=C1[CH-]C(=O)C2=C(O)C=C(O)C(C3=C([O-])C(=O)C4=CC(O)=CC(O)=C4C3=O)=C2C1=O
- NADP(+) (MNXM5; chebi:58349), C21H25N7O17P3, charge -3, SMILES NC(=O)C1=CC=C[N+]([C@@H]2O[C@H](COP(=O)([O-])OP(=O)([O-])OC[C@H]3O[C@@H](N4C=NC5=C4N=CN=C5N)[C@H](OP(=O)([O-])[O-])[C@@H]3O)[C@@H](O)[C@H]2O)=C1
- H2O (WATER; mnx:WATER), H2O, charge 0, SMILES [H]O[H]
- Flaviolin (MNXM1372541; seedM:cpd17995), C10H5O5, charge -1, SMILES O=C1[CH-]C(=O)C2=C(O)C=C(O)C=C2C1=O
- H(+) (MNXM1; mnx:PROTON), H, charge 1, SMILES [H+]
- O2 (MNXM735438; chebi:15379), O2, charge 0, SMILES O=O
- NADPH (MNXM738702; chebi:57783), C21H26N7O17P3, charge -4, SMILES NC(=O)C1=CN([C@@H]2O[C@H](COP(=O)([O-])OP(=O)([O-])OC[C@H]3O[C@@H](N4C=NC5=C4N=CN=C5N)[C@H](OP(=O)([O-])[O-])[C@@H]3O)[C@@H](O)[C@H]2O)C=CC1

The same reaction in each source database:
- ModelSEED: NADPH + O2 + H+ + 2 Flaviolin = 2 H2O + NADP + 3,8'-Biflaviolin

Names: flaviolin,NADPH:oxygen oxidoreductase; CYP 158A2; CYP158A2; R08913; biflaviolin synthase; cytochrome P450 158A2
EC numbers: 1.14.21.7 (Transferred entry: 1.14.19.69)
Source identifiers: ModelSEED rxn14083
MetaNetX MNXR151940
